One subsystem of iSFxv_1172, a genome-scale metabolic model of Shigella flexneri 2002017: 56 reactions and 43 genes.

1. Core oligosaccharide lipid A transport via ABC system (periplasm)
   ATP [cytosol] + Core oligosaccharide lipid A [cytosol] + H2O [cytosol] → ADP [cytosol] + Core oligosaccharide lipid A [periplasm] + H+ [cytosol] + Phosphate [cytosol]
   Genes: msbA [SFxv_0985]
   MetaNetX MNXR96844

2. Lipid A core kinase (periplasm)
   Core oligosaccharide lipid A + Undecaprenyl diphosphate → Core oligosaccharide lipid A diphosphate + Undecaprenyl phosphate  (periplasm)
   Genes: SFxv_2495
   MetaNetX MNXR96842

3. Core oligosaccharide lipid A diphosphate transport via ABC system (periplasm to extracellular)
   ATP [cytosol] + Core oligosaccharide lipid A diphosphate [periplasm] + H2O [cytosol] → ADP [cytosol] + Core oligosaccharide lipid A diphosphate [extracellular space] + H+ [cytosol] + Phosphate [cytosol]
   Genes: lptA [SFxv_3553] and lptB [SFxv_3554] and SFxv_3552 and SFxv_4611 and yjgQ [SFxv_4609]
   MetaNetX MNXR96843

4. Undecaprenyl phosphate transport (cytoplasm to periplasm)
   Undecaprenyl phosphate [periplasm] → Undecaprenyl phosphate [cytosol]
   MetaNetX MNXR105045

5. Undecaprenyl phosphate-L-Ara4FN transferase
   Undecaprenyl phosphate + Uridine 5''-diphospho-{beta}-4-deoxy-4-formamido-L-arabinose → Undecaprenyl phosphate-4-amino-4-formyl-L-arabinose + UDP  (cytosol)
   Genes: arnC [SFxv_2575]
   MetaNetX MNXR105133

6. Undecaprenyl phosphate-L-Ara4FN formylase
   H2O + Undecaprenyl phosphate-4-amino-4-formyl-L-arabinose → Formate + Undecaprenyl phosphate-4-amino-4-deoxy-L-arabinose  (cytosol)
   Genes: arnD [SFxv_2578]
   MetaNetX MNXR105132

7. Transport (cytoplasm to periplasm)
   Undecaprenyl phosphate-4-amino-4-deoxy-L-arabinose [cytosol] → Undecaprenyl phosphate-4-amino-4-deoxy-L-arabinose [periplasm]
   Genes: arnE [SFxv_2580] and arnF [SFxv_2581]
   MetaNetX MNXR105114

8. 4-amino-4-deoxy-L-arabinotransferase (LPS lipid A modification, periplasmic face of membrane))
   Core oligosaccharide lipid A + Undecaprenyl phosphate-4-amino-4-deoxy-L-arabinose → 4-Amino-4-deoxy-L-arabinose modified core oligosaccharide lipid A + Undecaprenyl phosphate  (periplasm)
   Genes: arnT [SFxv_2579]
   MetaNetX MNXR100954

9. Arabinose modified core oligosaccharide lipid A transport via ABC system (periplasm to extracellular)
   4-Amino-4-deoxy-L-arabinose modified core oligosaccharide lipid A [periplasm] + ATP [cytosol] + H2O [cytosol] → 4-Amino-4-deoxy-L-arabinose modified core oligosaccharide lipid A [extracellular space] + ADP [cytosol] + H+ [cytosol] + Phosphate [cytosol]
   Genes: lptA [SFxv_3553] and lptB [SFxv_3554] and SFxv_3552 and SFxv_4611 and yjgQ [SFxv_4609]
   MetaNetX MNXR95378

10. Core oligosaccharide lipid A transport via ABC system (periplasm to extracellular)
   ATP [cytosol] + Core oligosaccharide lipid A [periplasm] + H2O [cytosol] → ADP [cytosol] + Core oligosaccharide lipid A [extracellular space] + H+ [cytosol] + Phosphate [cytosol]
   Genes: lptA [SFxv_3553] and lptB [SFxv_3554] and SFxv_3552 and SFxv_4611 and yjgQ [SFxv_4609]
   MetaNetX MNXR96845

11. Core oligosaccharide lipid A:hexadecanoate transferase (n-C16:0) (extracellular membrane)
   Core oligosaccharide lipid A + H+ + Hexadecanoate (n-C16:0) → H2O + Hepta-acylated core oligosaccharide lipid A (E. coli)  (extracellular space)
   Genes: pagP [SFxv_0725]
   MetaNetX MNXR101078

12. Enterobacterial common antigen (x4) core oligosaccharide lipid A transport via ABC system (periplasm to extracellular)
   ATP [cytosol] + (enterobacterial common antigen)x4 core oligosaccharide lipid A [periplasm] + H2O [cytosol] → ADP [cytosol] + (enterobacterial common antigen)x4 core oligosaccharide lipid A [extracellular space] + H+ [cytosol] + Phosphate [cytosol]
   Genes: lptA [SFxv_3553] and lptB [SFxv_3554] and SFxv_3552 and SFxv_4611 and yjgQ [SFxv_4609]
   MetaNetX MNXR97871

13. Enterobacterial common antigen transferase (flippase, cytoplasm to periplasm)
   Undecaprenyl-diphospho N-acetylglucosamine-N-acetylmannosaminuronate-N-acetamido-4,6-dideoxy-D-galactose [cytosol] → Undecaprenyl-diphospho N-acetylglucosamine-N-acetylmannosaminuronate-N-acetamido-4,6-dideoxy-D-galactose [periplasm]
   Genes: wzxE [SFxv_4212]
   MetaNetX MNXR97878

14. Enterobacterial common antigen polymerase (periplasm)
   2 Undecaprenyl-diphospho N-acetylglucosamine-N-acetylmannosaminuronate-N-acetamido-4,6-dideoxy-D-galactose → (enterobacterial common antigen)x2 undecaprenyl-diphosphate + H+ + Undecaprenyl diphosphate  (periplasm)
   Genes: wzyE [SFxv_4214] and wzzE [SFxv_4205]
   MetaNetX MNXR97874

15. Enterobacterial common antigen polymerase (periplasm)
   (enterobacterial common antigen)x2 undecaprenyl-diphosphate + Undecaprenyl-diphospho N-acetylglucosamine-N-acetylmannosaminuronate-N-acetamido-4,6-dideoxy-D-galactose → (enterobacterial common antigen)x3 undecaprenyl-diphosphate + H+ + Undecaprenyl diphosphate  (periplasm)
   Genes: wzyE [SFxv_4214] and wzzE [SFxv_4205]
   MetaNetX MNXR142826

16. Enterobacterial common antigen polymerase (periplasm)
   (enterobacterial common antigen)x3 undecaprenyl-diphosphate + Undecaprenyl-diphospho N-acetylglucosamine-N-acetylmannosaminuronate-N-acetamido-4,6-dideoxy-D-galactose → (enterobacterial common antigen)x4 undecaprenyl-diphosphate + H+ + Undecaprenyl diphosphate  (periplasm)
   Genes: wzyE [SFxv_4214] and wzzE [SFxv_4205]
   MetaNetX MNXR142827

17. Glucosyltransferase I (LPS core synthesis)
   Inner core oligosaccharide lipid A (E coli) + UDPglucose → Glucosyl-inner core oligosaccharide lipid A + H+ + UDP  (cytosol)
   Genes: SFxv_3997
   MetaNetX MNXR143137

18. KDO(2)-lipid IV A transport via ABC system (periplasm to extracellular)
   ATP [cytosol] + H2O [cytosol] + KDO(2)-lipid IV(A) [periplasm] → ADP [cytosol] + H+ [cytosol] + KDO(2)-lipid IV(A) [extracellular space] + Phosphate [cytosol]
   Genes: lptA [SFxv_3553] and lptB [SFxv_3554] and SFxv_3552 and SFxv_4611 and yjgQ [SFxv_4609]
   MetaNetX MNXR100900

19. 3-deoxy -D-manno-octulosonic -acid 8-phosphate synthase, EC 2.5.1.55
   D-Arabinose 5-phosphate + H2O + Phosphoenolpyruvate → 3-Deoxy-D-manno-octulosonate 8-phosphate + Phosphate  (cytosol)
   Genes: kdsA [SFxv_1390]
   Rhea 14054, 14053; KEGG R03254; MetaNetX MNXR141202

20. 3-deoxy-manno-octulosonate-8-phosphatase, EC 3.1.3.45
   H2O + 3-Deoxy-D-manno-octulosonate 8-phosphate → 3-Deoxy-D-manno-2-octulosonate + Phosphate  (cytosol)
   Genes: kdsC [SFxv_3551]
   Rhea 11501, 11503; MetaNetX MNXR141191

21. 3-deoxy-manno-octulosonate cytidylyltransferase, EC 2.7.7.38
   CTP + 3-Deoxy-D-manno-2-octulosonate → CMP-3-deoxy-D-manno-octulosonate + Diphosphate  (cytosol)
   Genes: kdsB [SFxv_0989]
   Rhea 23449, 23448; MetaNetX MNXR100932

22. 3-deoxy-D-manno-octulosonic acid transferase, EC 2.4.99.12
   CMP-3-deoxy-D-manno-octulosonate + 2,3,2'3'-Tetrakis(beta-hydroxymyristoyl)-D-glucosaminyl-1,6-beta-D-glucosamine 1,4'-bisphosphate → CMP + H+ + KDO-lipid IV(A)  (cytosol)
   Genes: waaA [SFxv_4001]
   Rhea 28067, 28068; KEGG R04658; MetaNetX MNXR101683

23. 3-deoxy-D-manno-octulosonic acid transferase, EC 2.4.99.13
   CMP-3-deoxy-D-manno-octulosonate + KDO-lipid IV(A) → CMP + H+ + KDO(2)-lipid IV(A)  (cytosol)
   Genes: waaA [SFxv_4001]
   Rhea 28063, 28062; KEGG R05074, R06285; MetaNetX MNXR101684

24. Endotoxin Synthesis (lauroyl transferase), EC 2.3.1.241
   Dodecanoyl-ACP (n-C12:0ACP) + KDO(2)-lipid IV(A) → Acyl carrier protein + KDO(2)-lipid IV(A) with laurate  (cytosol)
   Genes: lpxL [SFxv_1207]
   MetaNetX MNXR97899

25. UDP-N-acetylglucosamine acyltransferase, EC 2.3.1.129
   (R)-3-Hydroxytetradecanoyl-[acyl-carrier protein] + UDP-N-acetyl-D-glucosamine ⇌ Acyl carrier protein + UDP-3-O-(3-hydroxytetradecanoyl)-N-acetylglucosamine  (cytosol)
   Genes: acpP [SFxv_1250] and lpxA [SFxv_0181]
   KEGG R04567; MetaNetX MNXR105028

26. UDP-3-O-acetylglucosamine deacetylase, EC 3.5.1.108
   H2O + UDP-3-O-(3-hydroxytetradecanoyl)-N-acetylglucosamine → Acetate + UDP-3-O-(3-hydroxytetradecanoyl)-D-glucosamine  (cytosol)
   Genes: lpxC [SFxv_0098]
   Rhea 25212, 25209; KEGG R04587; MetaNetX MNXR105110

27. UDP-3-O-(3-hydroxymyristoyl)glucosamine acyltransferase, EC 2.3.1.191
   (R)-3-Hydroxytetradecanoyl-[acyl-carrier protein] + UDP-3-O-(3-hydroxytetradecanoyl)-D-glucosamine → Acyl carrier protein + H+ + UDP-2,3-bis(3-hydroxytetradecanoyl)glucosamine  (cytosol)
   Genes: lpxD [SFxv_0179]
   KEGG R04550; MetaNetX MNXR105007

28. Lipid A disaccaride synthase, EC 2.4.1.182
   2,3-Bis(3-hydroxytetradecanoyl)-beta-D-glucosaminyl 1-phosphate + UDP-2,3-bis(3-hydroxytetradecanoyl)glucosamine → H+ + Lipid A Disaccharide + UDP  (cytosol)
   Genes: lpxB [SFxv_0182]
   Rhea 22668, 22669; KEGG R04606; MetaNetX MNXR101119

29. Tetraacyldisaccharide 4'kinase, EC 2.7.1.130
   ATP + Lipid A Disaccharide → ADP + H+ + 2,3,2'3'-Tetrakis(beta-hydroxymyristoyl)-D-glucosaminyl-1,6-beta-D-glucosamine 1,4'-bisphosphate  (cytosol)
   Genes: lpxK [SFxv_0986]
   Rhea 20702, 20701; KEGG R04657; MetaNetX MNXR104762

30. UDP-sugar hydrolase, EC 3.6.1.54
   H2O + UDP-2,3-bis(3-hydroxytetradecanoyl)glucosamine → 2 H+ + 2,3-Bis(3-hydroxytetradecanoyl)-beta-D-glucosaminyl 1-phosphate + UMP  (cytosol)
   Genes: lpxH [SFxv_0502]
   Rhea 25216, 25215; KEGG R04549; MetaNetX MNXR105170

31. Endotoxin Synthesis (myristoyl transferase), EC 2.3.1.243
   KDO(2)-lipid IV(A) with laurate + Myristoyl-ACP (n-C14:0ACP) → Acyl carrier protein + KDO(2)-lipid (A)  (cytosol)
   Genes: lpxM [SFxv_2089]
   MetaNetX MNXR97901

32. Heptosyltransferase I (LPS core synthesis), EC 2.4
   ADP-L-glycero-D-manno-heptose + KDO(2)-lipid (A) → ADP + H+ + Heptosyl-kdo2-lipidA  (cytosol)
   Genes: rfaC [SFxv_3990]
   Rhea 28404, 28405; MetaNetX MNXR100602

33. Heptosyltransferase II (LPS core synthesis), EC 2
   ADP-L-glycero-D-manno-heptose + Heptosyl-kdo2-lipidA → ADP + H+ + Heptosyl-heptosyl-kdo2-lipidA  (cytosol)
   Genes: rfaF [SFxv_3989]
   Rhea 28539, 28540; MetaNetX MNXR100604

34. LPS heptose kinase I (LPS core synthesis)
   ATP + Heptosyl-heptosyl-kdo2-lipidA → ADP + H+ + Phospho-heptosyl-heptosyl-kdo2-lipidA  (cytosol)
   Genes: SFxv_3996
   MetaNetX MNXR138511

35. Heptosyltransferase III (LPS core synthesis)
   ADP-L-glycero-D-manno-heptose + Phospho-heptosyl-heptosyl-kdo2-lipidA → ADP + H+ + Heptosyl-phospho-heptosyl-heptosyl-kdo2-lipidA  (cytosol)
   Genes: SFxv_3998
   MetaNetX MNXR100606

36. Lipid A transport via ABC system (periplasm)
   ATP [cytosol] + H2O [cytosol] + KDO(2)-lipid (A) [cytosol] → ADP [cytosol] + H+ [cytosol] + KDO(2)-lipid (A) [periplasm] + Phosphate [cytosol]
   Genes: msbA [SFxv_0985]
   Rhea 35251, 35254; MetaNetX MNXR101082

37. Lipid A transport via ABC system (periplasm to extracellular)
   ATP [cytosol] + H2O [cytosol] + KDO(2)-lipid (A) [periplasm] → ADP [cytosol] + H+ [cytosol] + KDO(2)-lipid (A) [extracellular space] + Phosphate [cytosol]
   Genes: lptA [SFxv_3553] and lptB [SFxv_3554] and SFxv_3552 and SFxv_4611 and yjgQ [SFxv_4609]
   MetaNetX MNXR101083

38. Lipid A:hexadecanoate transferase (n-C16:0) (extracellular membrane)
   H+ + Hexadecanoate (n-C16:0) + KDO(2)-lipid (A) → H2O + Hepta-acylated KDO(2)-lipid (A)  (extracellular space)
   Genes: pagP [SFxv_0725]
   MetaNetX MNXR101079

39. Phosphoethanolamine transferase (c-C16:1)
   KDO(2)-lipid (A) + Phosphatidylethanolamine (dihexadec-9enoyl, n-C16:1) → 1,2-Diacyl-sn-glycerol (dihexadec-9-enoyl, n-C16:1) + Phosphoethanolamine KDO(2)-lipid (A)  (periplasm)
   Genes: eptB [SFxv_3904]
   MetaNetX MNXR102499

40. Phosphoethanolamine lipid A transport via ABC system (periplasm to extracellular)
   ATP [cytosol] + Phosphoethanolamine KDO(2)-lipid (A) [periplasm] + H2O [cytosol] → ADP [cytosol] + Phosphoethanolamine KDO(2)-lipid (A) [extracellular space] + H+ [cytosol] + Phosphate [cytosol]
   Genes: lptA [SFxv_3553] and lptB [SFxv_3554] and SFxv_3552 and SFxv_4611 and yjgQ [SFxv_4609]
   MetaNetX MNXR97922

41. Phosphoethanolamine transferase (c-C16:1)
   KDO(2)-lipid (A) + Phosphatidylethanolamine (dioctadec-11-enoyl, n-C18:1) → 1,2-Diacyl-sn-glycerol (dioctadec-11-enoyl, n-C18:1) + Phosphoethanolamine KDO(2)-lipid (A)  (periplasm)
   Genes: eptB [SFxv_3904]
   MetaNetX MNXR102500

42. Endotoxin Synthesis (palmitoleoyl ACP)
   Cis-hexadec-9-enoyl-[acyl-carrier protein] (n-C16:1) + KDO(2)-lipid IV(A) → Acyl carrier protein + KDO(2)-lipid IV(A) with palmitoleoyl  (cytosol)
   Genes: lpxP [SFxv_2690]
   MetaNetX MNXR97903

43. Endotoxin Synthesis (myristoyl transferase)
   KDO(2)-lipid IV(A) with palmitoleoyl + Myristoyl-ACP (n-C14:0ACP) → Acyl carrier protein + Cold adapted KDO(2)-lipid (A)  (cytosol)
   Genes: lpxM [SFxv_2089]
   MetaNetX MNXR97904

44. Lipid (cold) A transport via ABC system (periplasm)
   ATP [cytosol] + H2O [cytosol] + Cold adapted KDO(2)-lipid (A) [cytosol] → ADP [cytosol] + H+ [cytosol] + Cold adapted KDO(2)-lipid (A) [periplasm] + Phosphate [cytosol]
   Genes: msbA [SFxv_0985]
   MetaNetX MNXR101077

45. Cold lipid A transport via ABC system (periplasm to extracellular)
   ATP [cytosol] + H2O [cytosol] + Cold adapted KDO(2)-lipid (A) [periplasm] → ADP [cytosol] + H+ [cytosol] + Cold adapted KDO(2)-lipid (A) [extracellular space] + Phosphate [cytosol]
   Genes: lptA [SFxv_3553] and lptB [SFxv_3554] and SFxv_3552 and SFxv_4611 and yjgQ [SFxv_4609]
   MetaNetX MNXR96766

46. O16 antigen (x4) core oligosaccharide lipid A transport via ABC system (periplasm to extracellular)
   ATP [cytosol] + H2O [cytosol] + (O16 antigen)x4 core oligosaccharide lipid A [periplasm] → ADP [cytosol] + H+ [cytosol] + (O16 antigen)x4 core oligosaccharide lipid A [extracellular space] + Phosphate [cytosol]
   Genes: lptA [SFxv_3553] and lptB [SFxv_3554] and SFxv_3552 and SFxv_4611 and yjgQ [SFxv_4609]
   MetaNetX MNXR102075

47. Rhamanosyl-N-acetylglucosamyl-undecaprenyl diphosphate O-acetyltransferase (LPS O16 antigen biosynthesis)
   Acetyl-CoA + Rhamanosyl-N-acetylglucosamyl-undecaprenyl diphosphate → O-acetyl-rhamanosyl-N-acetylglucosamyl-undecaprenyl diphosphate + Coenzyme A  (cytosol)
   Genes: wbbJ
   MetaNetX MNXR102081

48. Glucosyltransferase II (LPS O16 antigen biosynthesis)
   Galactofuranosyl-glucosyl-O-acetyl-rhamanosyl-N-acetylglucosamyl-undecaprenyl diphosphate + UDPglucose → H+ + O16 antigen undecaprenyl diphosphate + UDP  (cytosol)
   MetaNetX MNXR143259

49. Sedoheptulose 7-phosphate isomerase, EC 5.3.1.28
   Sedoheptulose 7-phosphate → D-Glycero-D-manno-heptose 7-phosphate  (cytosol)
   Genes: lpcA [SFxv_0289]
   KEGG R05645, R09768; MetaNetX MNXR139387

50. D-glycero-D-manno-heptose 7-phosphate kinase
   ATP + D-Glycero-D-manno-heptose 7-phosphate → ADP + D-Glycero-D-manno-heptose 1,7-bisphosphate + H+  (cytosol)
   Genes: rfaE [SFxv_3397]
   MetaNetX MNXR143147

51. D-glycero-D-manno-heptose 1,7-bisphosphate phosphatase
   D-Glycero-D-manno-heptose 1,7-bisphosphate + H2O → D-Glycero-D-manno-heptose 1-phosphate + Phosphate  (cytosol)
   Genes: gmhB [SFxv_0201]
   MetaNetX MNXR100380

52. D-glycero-D-manno-hepose 1-phosphate adenyltransferase, EC 2.7.7.70
   ATP + D-Glycero-D-manno-heptose 1-phosphate + H+ → ADP-D-glycero-D-manno-heptose + Diphosphate  (cytosol)
   Genes: rfaE [SFxv_3397]
   Rhea 27468, 27466; KEGG R05644; MetaNetX MNXR100378

53. ADP-D-glycero-D-manno-heptose epimerase, EC 5.1.3.20
   ADP-D-glycero-D-manno-heptose → ADP-L-glycero-D-manno-heptose  (cytosol)
   Genes: rfaD [SFxv_3988]
   Rhea 17579, 17578; KEGG R05176; MetaNetX MNXR95551

54. UDP-glucuronate C-4'' decarboxylase, EC 1.1.1.305
   Nicotinamide adenine dinucleotide + UDP-D-glucuronate → CO2 + Nicotinamide adenine dinucleotide - reduced + UDP-4-keto-pyranose  (cytosol)
   Genes: arnA [SFxv_2577]
   Rhea 24703, 24705; KEGG R07658; MetaNetX MNXR105064

55. UDP-4''-ketopentose:UDP-4-amino-4-deoxy-L-arabinose aminotransferase, EC 2.6.1.87
   L-Glutamate + UDP-4-keto-pyranose ⇌ 2-Oxoglutarate + Uridine 5''-diphospho-{beta}-4-deoxy-4-amino-L-arabinose  (cytosol)
   Genes: arnB [SFxv_2574]
   Rhea 24712, 24710; KEGG R07659; MetaNetX MNXR105074

56. UDP-L-Ara4N formyltransferase, EC 2.1.2.13
   10-Formyltetrahydrofolate + Uridine 5''-diphospho-{beta}-4-deoxy-4-amino-L-arabinose → H+ + 5,6,7,8-Tetrahydrofolate + Uridine 5''-diphospho-{beta}-4-deoxy-4-formamido-L-arabinose  (cytosol)
   Genes: arnA [SFxv_2577]
   Rhea 24708, 24706; KEGG R07660; MetaNetX MNXR105113

Genes: lptA, lptB, SFxv_3552, SFxv_4611, yjgQ, rfaD, SFxv_2495, msbA, wzyE, wzzE, wzxE, lpxL, lpxM, lpxP, rfaE, gmhB, SFxv_3997, SFxv_3996, rfaC, rfaF, SFxv_3998, arnT, kdsB, kdsC, kdsA, pagP, lpxB, waaA, wbbJ, eptB, lpcA, lpxK, lpxD, acpP, lpxA, arnA, arnB, lpxC, arnE, arnF, lpxH, arnD, arnC

Subsystem: Lipopolysaccharide Biosynthesis / Recycling